Organism: Arabidopsis thaliana (Mouse-ear cress)

Sub-pathway: trans-4-coumarate from trans-cinnamate
Step 1 of 1: Trans-cinnamate 4-monooxygenase, gene CYP73A5 (At2g30490), UniProt P92994, EC 1.14.14.91
  (E)-cinnamate + reduced [NADPH--hemoprotein reductase] + O2 = (E)-4-coumarate + oxidized [NADPH--hemoprotein reductase] + H2O + H(+) [RHEA:10608]
  Cofactors: heme
  Location: Membrane; Single-pass membrane protein
  Evidence for the pathway: curator inference

Pathway: trans-4-coumarate biosynthesis (phenylpropanoid metabolism) in Arabidopsis thaliana (Mouse-ear cress).
